Data on one enzyme class from the literature (BRENDA) (part 1 of 3)
Reaction: 2 L-glutamate + 2 oxidized ferredoxin
Reaction and mechanism in Synechocystis sp.: 2 L-glutamate + oxidized ferredoxin = L-glutamine + 2-oxoglutarate + reduced ferredoxin + 2 H+ (proposed electron-transfer pathway) [Ravasio 2002]
Natural substrates and products in Synechocystis sp.: L-glutamine + 2-oxoglutarate + reduced ferredoxin -> L-glutamate + oxidized ferredoxin [Navarro 2000]
Substrates and products in Synechocystis sp.: L-glutamate + oxidized iodonitrotetrazolium -> 2-oxoglutarate + NH3 + reduced iodonitrotetrazolium (enzyme exhibits L-glutamate:iodonitrotetrazolium oxidoreductase activity at pH 7.5-9.5) [Ravasio 2002]; L-glutamine + 2-oxoglutarate + reduced iodonitrotetrazolium + H+ <=> L-glutamate + oxidized iodonitrotetrazolium [Ravasio 2002]; L-glutamine + 2-oxoglutarate + reduced methylviologen -> L-glutamate + oxidized methylviologen (significantly higher activity with ferredoxin than with methyl viologen) [Ravasio 2002]; L-glutamine + 2-oxoglutarate + reduced ferredoxin + H+ <=> L-glutamate + oxidized ferredoxin [Navarro 2000]; L-glutamine + 2-oxoglutarate + reduced methylviologen -> L-glutamate + oxidized methylviologen [Navarro 2000]; L-glutamine + 2-oxoglutarate + 2 reduced ferredoxin + 2 H+ -> 2 L-glutamate + 2 oxidized ferredoxin [Vanoni 2008]; 2 L-glutamate + 2 oxidized ferredoxin -> L-glutamine + 2-oxoglutarate + 2 reduced ferredoxin + 2 H+ [Hirasawa 2017]; L-glutamine + 2-oxoglutarate + reduced methyl viologen + H+ -> L-glutamate + oxidized methyl viologen [Hirasawa 2017]
Cofactors in Synechocystis sp.: FMN [Ravasio 2002, van den Heuvel 2003, Vanoni 2008]; FMN (one FMN per enzyme molecule) [Navarro 2000]; iron-sulfur centre [Vanoni 2008]; Ferredoxin (1:2 molar ratio between the wild-type glutamate synthase and ferredoxin) [Hirasawa 2017]
Metals and ions in Synechocystis sp.: Iron [Ravasio 2002]; Iron (enzyme contains a single [3Fe-4S] cluster) [Navarro 2000]; Fe2+ (iron-sulfur centre) [Vanoni 2008]
Inhibitors (-) in Synechocystis sp.: 6-diazo-5-oxo-norleucine (reversible inactivator) [Ravasio 2002]; 2-oxoglutarate (at high concentrations) [Navarro 2000]; 6-diazo-5-oxo-norleucine (0.05 mM, 99% inhibition) [Navarro 2000]; azaserine (0.05 mM, 62% inhibition) [Navarro 2000]; 5-oxo-L-norleucine (covalent) [van den Heuvel 2003]; 6-diazo-5-oxo-L-norleucine [Vanoni 2008]
KM in Synechocystis sp.: 0.044 mM for L-glutamate (L-glutamate:iodonitrotetrazolium oxidoreductase activity at pH 9.5) [Ravasio 2002]; 0.1 mM for reduced iodonitrotetrazolium (L-glutamate:iodonitrotetrazolium oxidoreductase activity at pH 9.5) [Ravasio 2002]; 0.0035 mM for reduced ferredoxin (native enzyme) [Navarro 2000]; 0.0045 mM for reduced ferredoxin (recombinant enzyme) [Navarro 2000]; 0.5 mM for 2-oxoglutarate (native enzyme) [Navarro 2000]; 0.6 mM for 2-oxoglutarate (recombinant enzyme) [Navarro 2000]; 2.2 mM for L-glutamine (recombinant enzyme) [Navarro 2000]; 2.5 mM for L-glutamine (native enzyme) [Navarro 2000]; 0.0006 mM for oxidized ferredoxin (wild-type, pH not specified in the publication, temperature not specified in the publication) [Hirasawa 2017]; 0.0009 mM for oxidized ferredoxin (mutant W676F, pH not specified in the publication, temperature not specified in the publication) [Hirasawa 2017]; 0.0013 mM for L-glutamine (wild-type, pH not specified in the publication, temperature not specified in the publication) [Hirasawa 2017]; 0.0018 mM for L-glutamine (mutant R1162A, pH not specified in the publication, temperature not specified in the publication) [Hirasawa 2017]; 0.0019 mM for 2-oxoglutarate (mutant N1147A, pH not specified in the publication, temperature not specified in the publication) [Hirasawa 2017]; 0.0027 mM for L-glutamine (mutant H1144Q, pH not specified in the publication, temperature not specified in the publication) [Hirasawa 2017]; 0.0028 mM for L-glutamine (mutant Q467A, pH not specified in the publication, temperature not specified in the publication) [Hirasawa 2017]; 0.0028 mM for oxidized ferredoxin (mutant Q467A, pH not specified in the publication, temperature not specified in the publication) [Hirasawa 2017]; 0.0032 mM for oxidized ferredoxin (mutant H1144Q, pH not specified in the publication, temperature not specified in the publication) [Hirasawa 2017]; 0.0044 mM for oxidized ferredoxin (mutant N1147A, pH not specified in the publication, temperature not specified in the publication) [Hirasawa 2017]; 0.0056 mM for oxidized ferredoxin (mutant R1162A, pH not specified in the publication, temperature not specified in the publication) [Hirasawa 2017]; 0.0071 mM for oxidized ferredoxin (mutant W676A, pH not specified in the publication, temperature not specified in the publication) [Hirasawa 2017]; 0.0194 mM for L-glutamine (mutant N1147A, pH not specified in the publication, temperature not specified in the publication) [Hirasawa 2017]
KM in Synechocystis sp.: 0.023 mM for L-glutamine (mutant W676A, pH not specified in the publication, temperature not specified in the publication) [Hirasawa 2017]; 0.04 mM for 2-oxoglutarate (wild-type, pH not specified in the publication, temperature not specified in the publication) [Hirasawa 2017]; 0.043 mM for L-glutamine (mutant W676F, pH not specified in the publication, temperature not specified in the publication) [Hirasawa 2017]; 0.051 mM for 2-oxoglutarate (mutant Q467A, pH not specified in the publication, temperature not specified in the publication) [Hirasawa 2017]; 0.112 mM for 2-oxoglutarate (mutant H1144Q, pH not specified in the publication, temperature not specified in the publication) [Hirasawa 2017]; 0.125 mM for 2-oxoglutarate (mutant R1162A, pH not specified in the publication, temperature not specified in the publication) [Hirasawa 2017]; 0.128 mM for 2-oxoglutarate (mutant W676A, pH not specified in the publication, temperature not specified in the publication) [Hirasawa 2017]; 0.51 mM for 2-oxoglutarate (mutant W676F, pH not specified in the publication, temperature not specified in the publication) [Hirasawa 2017]
kcat in Synechocystis sp.: 3.67 s-1 for L-glutamate (L-glutamate:iodonitrotetrazolium oxidoreductase activity at pH 9.5) [Ravasio 2002]
Specific activity in Synechocystis sp.: 36.6 µmol/min/mg (recombinant enzyme) [Navarro 2000]
Variants in Synechocystis sp.: E1013A (dramatically lowered activity) [Vanoni 2008]; E1013D (dramatically lowered activity) [Vanoni 2008]; E1013N (dramatically lowered activity) [Vanoni 2008]; H1144Q (ratio between the ferredoxin-dependent and the methyl viologen-dependent GOGAT activities is decreased by 18.7fold) [Hirasawa 2017]; residues Gln467, His1144, Asn1147, Arg1162, and Trp676 constitute key binding residues in the interface of a glutamate synthase:ferredoxin complex. All interfacial mutants studied are able to form a complex under low ionic strength, but show significantly less ferredoxin-dependent activities, while still retaining enzymatic activity [Hirasawa 2017]; N1147A (ratio between the ferredoxin-dependent and the methyl viologen-dependent GOGAT activities is decreased by 47.4fold) [Hirasawa 2017]; Q467A (ratio between the ferredoxin-dependent and the methyl viologen-dependent GOGAT activities is decreased by 5.5fold) [Hirasawa 2017]; R1162A (ratio between the ferredoxin-dependent and the methyl viologen-dependent GOGAT activities is decreased by 4.7fold) [Hirasawa 2017]; W676A (ratio between the ferredoxin-dependent and the methyl viologen-dependent GOGAT activities is decreased by 6.7fold) [Hirasawa 2017]; W676F (ratio between the ferredoxin-dependent and the methyl viologen-dependent GOGAT activities is decreased by 7.9fold) [Hirasawa 2017]
Subunits in Synechocystis sp.: monomer (in solution) [Vanoni 2008]
Molecular weight in Synechocystis sp.: 175000 Da (recombinant enzyme, gel filtration) [Navarro 2000]; 178000 Da (native enzyme, gel filtration) [Navarro 2000]
Thermal stability in Synechocystis sp.: 55 °C (50% activity remains after 20 min, recombinant enzyme) [Navarro 2000]
Crystal structure in Synechocystis sp.: hanging-drop vapor diffusion method, crystal structure of the enzyme with the substrate 2-oxoglutarate and the covalent inhibitor 5-oxo-L-norleucine [van den Heuvel 2003]
Cloning in Synechocystis sp.: expression in Escherichia coli [Navarro 2000]
Purification in Synechocystis sp.: recombinant enzyme, affinity chromatography on ferredoxin-Sepharose, native enzyme, partially purified [Navarro 2000]; recombinant enzyme expressed in Escherichia coli [van den Heuvel 2003]
Natural substrates and products in Oryza sativa: L-glutamine + 2-oxoglutarate + reduced ferredoxin -> L-glutamate + oxidized ferredoxin [Suzuki 1983, Suzuki 1982]; existence of the enzyme in the companion cells, which are adjacent to the sieve elements, of the central cylinder in rice roots is advantageous for the access and efficient utilization of glutamine and carbohydrate transported through the sieve elements under anaerobic conditions [Hayakawa 2003]
Substrates and products in Oryza sativa: L-glutamine + 2-oxoglutarate + reduced ferredoxin + H+ <=> L-glutamate + oxidized ferredoxin [Suzuki 1983, Suzuki 1982]; L-glutamine + 2-oxoglutarate + reduced methylviologen -> L-glutamate + oxidized methylviologen (artificial elctron donor) [Suzuki 1983, Suzuki 1982]; L-glutamine + 2-oxoglutarate + reduced methyl viologen + H+ -> L-glutamate + oxidized methyl viologen [Chen 2016]
Metals and ions in Oryza sativa: Ca2+ (1 mM, 6% activation) [Suzuki 1982]
Inhibitors (-) in Oryza sativa: azaserine [Suzuki 1982]; Cd2+ (5 mM, 69% inhibition) [Suzuki 1982]; Co2+ (5 mM, 65% inhibition) [Suzuki 1982]; Mn2+ (5 mM, 45% inhibition) [Suzuki 1982]; Ni2+ (5 mM, 73% inhibition) [Suzuki 1982]
KM in Oryza sativa: 0.0048 mM for reduced ferredoxin (in etiolated leaf tissue) [Suzuki 1983]; 0.0055 mM for reduced ferredoxin (in green leaf tissue) [Suzuki 1983]; 0.02 mM for reduced ferredoxin (in root tissue) [Suzuki 1983]; 0.0055 mM for reduced ferredoxin [Suzuki 1982]; 0.33 mM for 2-oxoglutarate [Suzuki 1982]
kcat in Oryza sativa: 137 s-1 for L-glutamine [Suzuki 1982]
Specific activity in Oryza sativa: 35.88 µmol/min/mg [Suzuki 1982]; 35.9 µmol/min/mg [Suzuki 1982]; 0.091 µmol/min/mg (activity in roots under airobic conditiones, approx. value) [Reggiani 2000]; 0.125 µmol/min/mg (activity in roots after anaerobic treatment for 24 h, approx. value) [Reggiani 2000]
Function in Oryza sativa: malfunction (the rice leaf color mutant lc7, which is defective in chlorophyll synthesis and photosynthesis, confers resistance to Xanthomonas oryzae pv. Oryzae) [Chen 2016]; physiological function (the enzyme plays an important role in broadspectrum bacterial blight resistance, in addition to modulating nitrogen assimilation and chloroplast development) [Chen 2016]
Localisation in Oryza sativa: chloroplast [Suzuki 1982]
Source tissue in Oryza sativa: leaf [Suzuki 1983, Suzuki 1982, Redinbaugh 1993, Chen 2016]; root [Suzuki 1983]; root (expression is induced by NO3-) [Redinbaugh 1993]; root (existence of the enzyme in the companion cells, which are adjacent to the sieve elements, of the central cylinder in rice roots is advantageous for the access and efficient utilization of glutamine and carbohydrate transported through the sieve elements under anaerobic conditions) [Hayakawa 2003]; cotyledon [Chen 2016]
Subunits in Oryza sativa: dimer (2 * 115000, SDS-PAGE) [Suzuki 1982]; monomer (SDS-PAGE) [Suzuki 1982]
Molecular weight in Oryza sativa: 115000 Da (2 * 115000, SDS-PAGE) [Suzuki 1982]; 224000 Da (gel filtration) [Suzuki 1982]
pH optimum in Oryza sativa: 7.3 [Suzuki 1982]
Storage in Oryza sativa: -20°C, 5 mM dithiothreitol, 20 days, 54% loss of activity [Suzuki 1982]
Purification in Oryza sativa: affinity chromatography on ferredoxin Sepharose [Suzuki 1982]
Natural substrates and products in Spinacia oleracea: L-glutamine + 2-oxoglutarate + reduced ferredoxin -> L-glutamate + oxidized ferredoxin [Hirasawa 1989, Hirasawa 1986, Hirasawa 1984, Tamura 1980a, Tamura 1980b]
Substrates and products in Spinacia oleracea: L-glutamine + 2-oxoglutarate + reduced methylviologen -> L-glutamate + oxidized methylviologen [Hirasawa 1989, Hirasawa 1986, Tamura 1980a, Tamura 1980b]; L-glutamine + 2-oxoglutarate + reduced ferredoxin + H+ <=> L-glutamate + oxidized ferredoxin [Hirasawa 1986]; L-glutamine + 2-oxoglutarate + reduced methylviologen -> L-glutamate + oxidized methylviologen (only in the presence of ferredoxin) [Hirasawa 1984]
Cofactors in Spinacia oleracea: Ferredoxin (enzyme forms an electrostatically stabilized complex with ferredoxin) [Hirasawa 1989]; FMN [Hirasawa 1989, Hirasawa 1984]; Ferredoxin [Hirasawa 1986]; FMN (in contrast to earlier conclusions the enzyme contains 1 mol of FMN per mol enzyme but no FAD) [Hirasawa 1996]; FMN (the FMN-binding domain of FdGOGAT is essential for specific binding of the protein to UDP-sulfoquinovose synthase) [Shimojima 2005]
Metals and ions in Spinacia oleracea: Iron [Vanoni 1999]; Iron (enzyme may contain two [2Fe-2S] clusters rather than a single [4Fe-4S] cluster) [Hirasawa 1989]; Iron (enzyme contains an iron-sulfur-center) [Hirasawa 1984]; Iron (enzyme contains a [3Fe-4S] cluster) [Hirasawa 1996]
Inhibitors (-) in Spinacia oleracea: Atebrin (1 mM, 45% inhibition) [Hirasawa 1984]; azaserine (1 mM, complete inhibition) [Hirasawa 1984]; p-chloromercuribenzoate (0.1 mM, complete inhibition) [Hirasawa 1984]; p-chloromercuriphenylsulfonate (0.1 mM, complete inhibition) [Hirasawa 1984]
KM in Spinacia oleracea: 0.002 mM for reduced ferredoxin [Hirasawa 1986]; 0.062 mM for 2-oxoglutarate [Hirasawa 1984]; 0.53 mM for L-glutamine [Hirasawa 1984]; 0.089 mM for 2-oxoglutarate [Tamura 1980b]; 0.556 mM for L-glutamine [Tamura 1980b]
Specific activity in Spinacia oleracea: 101.7 µmol/min/mg [Hirasawa 1984]; 35.9 µmol/min/mg [Tamura 1980a]; 13.67 µmol/min/mg [Tamura 1980b]
Localisation in Spinacia oleracea: chloroplast [Hirasawa 1986]
Source tissue in Spinacia oleracea: leaf [Hirasawa 1986, Hirasawa 1984, Tamura 1980a, Tamura 1980b, Shimojima 2005]
Subunits in Spinacia oleracea: monomer (1 * 170000, SDS-PAGE) [Hirasawa 1984]; x * 180000, SDS-PAGE [Tamura 1980a]; monomer [Tamura 1980a]
Molecular weight in Spinacia oleracea: 180000 Da (gel filtration) [Hirasawa 1986]; 140000 Da (gel filtration) [Hirasawa 1984]; 170000 Da (1 * 170000, SDS-PAGE) [Hirasawa 1984]; 180000 Da (x * 180000, SDS-PAGE) [Tamura 1980a]
pH optimum in Spinacia oleracea: 7.5-8.5 [Tamura 1980b]
Stability in Spinacia oleracea: unstable [Tamura 1980a]
Purification in Spinacia oleracea: affinity chromatography on ferredoxin Sepharose [Hirasawa 1984]
Natural substrates and products in Chlamydomonas reinhardtii: L-glutamine + 2-oxoglutarate + reduced ferredoxin -> L-glutamate + oxidized ferredoxin [Gotor 1990, Fischer 1988, Cullimore 1981]; L-glutamine + 2-oxoglutarate + reduced ferredoxin -> L-glutamate + oxidized ferredoxin (highly specific for glutamine and 2-oxoglutarate) [Galvan 1984]
Substrates and products in Chlamydomonas reinhardtii: L-glutamine + 2-oxoglutarate + reduced methylviologen -> L-glutamate + oxidized methylviologen (artificial elctron donor) [Gotor 1990, Fischer 1988, Galvan 1984, Cullimore 1981]; L-glutamine + 2-oxoglutarate + reduced ferredoxin -> L-glutamate + oxidized ferredoxin (about 35% of activity with methylviologen) [Fischer 1988]; L-glutamine + 2-oxoglutarate + reduced ferredoxin + H+ <=> L-glutamate + oxidized ferredoxin [Galvan 1984]
Cofactors in Chlamydomonas reinhardtii: flavin (enzyme may contain a flavin prosthetic group) [Galvan 1984]
Inhibitors (-) in Chlamydomonas reinhardtii: glycine (20 mM, 70% inhibition) [Gotor 1990]; glycolate (20 mM, more than 60% inhibition) [Gotor 1990]; glyoxylate (20 mM, more than 60% inhibition) [Gotor 1990]; iodoacetamide (90% inactivation after 15 h, L-glutamine protects from inactivation) [Gotor 1990]; L-serine (20 mM, 70% inhibition) [Gotor 1990]; N-ethylmaleimide (15 mM, 93% inactivation after 15 h, L-glutamine protects from inactivation) [Gotor 1990]; p-hydroxymercuribenzoate (1 mM, complete inactivation after 1 h) [Gotor 1990]; 6-diazo-5-oxo-norleucine (5 mM, complete inhibition) [Galvan 1984]; azaserine (0.5 mM, complete inhibition) [Galvan 1984]; Bromocresol green (1 mM, 89% inhibition) [Galvan 1984]; Flavianate [Galvan 1984]; N-ethylmaleimide (0.05 mM, 94% inhibition) [Galvan 1984]; p-hydroxymercuribenzoate [Galvan 1984]; azaserine [Cullimore 1981]
KM in Chlamydomonas reinhardtii: 0.015 mM for reduced ferredoxin [Galvan 1984]; 0.7 mM for L-glutamine [Galvan 1984]; 1 mM for 2-oxoglutarate [Galvan 1984]; 4.7 mM for methyl viologen [Galvan 1984]; 0.17 mM for 2-oxoglutarate [Cullimore 1981]; 0.19 mM for L-glutamine [Cullimore 1981]
Specific activity in Chlamydomonas reinhardtii: 10.4 µmol/min/mg [Galvan 1984]
Localisation in Chlamydomonas reinhardtii: chloroplast [Fischer 1988, Galvan 1984]
Source tissue in Chlamydomonas reinhardtii: leaf [Fischer 1988, Galvan 1984]; root [Galvan 1984]
Subunits in Chlamydomonas reinhardtii: monomer (1 * 151000, SDS-PAGE) [Galvan 1984]
Molecular weight in Chlamydomonas reinhardtii: 145900 Da (amino acid composition) [Gotor 1990]; 144000 Da (sucrose density gradient centrifugation) [Galvan 1984]; 151000 Da (1 * 151000, SDS-PAGE) [Galvan 1984]; 165000 Da (gel filtration) [Cullimore 1981]
pH optimum in Chlamydomonas reinhardtii: 7.5 [Galvan 1984, Cullimore 1981]
Temperature optimum in Chlamydomonas reinhardtii: 35 °C [Galvan 1984]
Temperature range in Chlamydomonas reinhardtii: 35 °C [Galvan 1984]
Thermal stability in Chlamydomonas reinhardtii: 50 °C (full activity after 10 min, 50% activity remains after heating at 55°C for 10 min, complete loss of activity at 60°C) [Galvan 1984]
Purification in Chlamydomonas reinhardtii: protamine sulfate, DEAE-Sephacel, hydroxylapatite, ferredoxin-Sepharose [Galvan 1984]; partially purified [Cullimore 1981]
Natural substrates and products in Arabidopsis thaliana: 2 L-glutamate + 2 oxidized ferredoxin -> L-glutamine + 2-oxoglutarate + 2 reduced ferredoxin + 2 H+ [Kissen 2010]
Substrates and products in Arabidopsis thaliana: L-glutamine + 2-oxoglutarate + 2 reduced methyl viologen -> 2 L-glutamate + 2 oxidized methyl viologen (reductant: Na2S2O4) [Ishizaki 2009]; L-glutamine + 2-oxoglutarate + reduced methyl viologen + H+ -> L-glutamate + oxidized methyl viologen [Takabayashi 2016]
Cofactors in Arabidopsis thaliana: FMN [Potel 2009]; iron-sulfur centre [Potel 2009]; Ferredoxin [Kissen 2010, Takabayashi 2016]
Metals and ions in Arabidopsis thaliana: Fe2+ (iron-sulfur centre) [Potel 2009]
Function in Arabidopsis thaliana: metabolism (Glu1 is involved in the primary nitrogen assimilation, primary nitrogen assimilation and glutamate metabolism overview. Metabolic profiling and gene expression profiling in glu1-2 knockout mutant, most significantly affected pathways in the Glu1 knockout mutant glu1-2, photosynthesis, photorespiratory cycle and chlorophyll biosynthesis show an overall downregulation in glu1-2 leaves in accordance with their slight chlorotic phenotype, numerous other responsive genes linked to a number of different stresses/stimuli are induced in glu1-2 leaves, very detailed overview) [Kissen 2010]; physiological function (GLU1 is involved in iron homeostasis through affecting glutamate synthesis under iron deficiency conditions in Arabidopsis. Lesion of GLU1 results in reduced transcription of many iron-deficiency responsive genes in roots and shoots. The mutant plants reveal a decreased iron concentration in the shoots, and display severe leaf chlorosis under the condition of iron limitation, compared to wild-type. The product of GLU1, glutamate, can chelate iron in vivo and promote iron transportation) [Cui 2020]
Expression in Arabidopsis thaliana: up-regulated (expression of GLU1 is strongly induced by iron deficiency condition) [Cui 2020]
Localisation in Arabidopsis thaliana: chloroplast [Jamai 2009]; mitochondrion [Jamai 2009]; chloroplast stroma [Takabayashi 2016]
Source tissue in Arabidopsis thaliana: leaf (glu1 mainly expressed in the leaves, at significantly higher level than glu2) [Potel 2009]; root [Potel 2009, Kissen 2010]; leaf [Kissen 2010, Takabayashi 2016]; Fd-GOGAT1 is more highly expressed in leaves than in roots [Kissen 2010]
Variants in Arabidopsis thaliana: L1270F (retains wild type activity, in vivo: reduced mitochondrial serine hydroxymethyltransferase activity) [Jamai 2009]; M1K (targeted to the mitochondrion) [Jamai 2009]; M3I (targeted to the chloroplast) [Jamai 2009]; C6410T was found in a photorespiratory mutant, retains wild type activity, in vivo: reduced mitochondrial serine hydroxymethyltransferase activity [Jamai 2009]; knockout mutant glu1-2, with a T-DNA insertion in the Fd-GOGAT1, lacks expression of Fd-GOGAT1, transcriptional profiling of glu1-2 showing activation of multiple stress responses, mimicking cold, heat, drought and oxidative stress, overview. NMR analysis of glu1-2 mutant leaves and roots reveal differences in amino acid contents compared to the wild-type, overview [Kissen 2010]
Subunits in Arabidopsis thaliana: x * 165000 [Potel 2009]
Molecular weight in Arabidopsis thaliana: 165000 Da (x * 165000) [Potel 2009]
Cloning in Arabidopsis thaliana: glu1, overexpressed [Ishizaki 2009]; gene glu1 or gls1, genome wide microarray analysis of the transcriptional reprogramming, overview [Kissen 2010]

Enzyme: EC 1.4.7.1: glutamate synthase (ferredoxin).
Synonyms: abc1, ES7, Fd-dependent glutamate synthase, Fd-GOGAT, Fd-GOGAT1, FdGOGAT, ferredoxin-dependent GltS, ferredoxin-dependent glutamate synthase, ferredoxin-dependent glutamate synthase1, ferredoxin-dependent glutamate synthases, ferredoxin-dependent glutamine 2-oxoglutarate aminotransferase, ferredoxin-dependent GOGAT, ferredoxin-glutamate synthase, ferredoxin-GOGAT, GltS, Glu1, glutamate synthase, glutamate synthase (ferredoxin-dependent), glutamine 2-oxoglutarate amidotransferase, glutamine:2-oxoglutarate amidotransferase, glutamine:oxoglutarate amidotransferase, GOGAT, lc7
BRENDA pathways: glutamate and glutamine metabolism
KEGG pathways: Alanine, aspartate and glutamate metabolism; Glyoxylate and dicarboxylate metabolism; Microbial metabolism in diverse environments; Nitrogen metabolism
MetaCyc pathways: GABA shunt II; L-asparagine biosynthesis III (tRNA-dependent); L-citrulline biosynthesis; L-glutamate biosynthesis I; L-glutamate biosynthesis V; L-glutamine degradation I; ammonia assimilation cycle II; ammonia assimilation cycle III; glutaminyl-tRNAgln biosynthesis via transamidation; nitrogen remobilization from senescing leaves
Protein in Synechocystis sp.: studied in [Ravasio 2002]; PCC 6803, cyanobacterium [Navarro 2000]; gltS (P55038) (PCC 6803) [van den Heuvel 2003]; gltS (P55038) [Vanoni 2008]; gltB (P55037) (isoform GltB) [Hirasawa 2017]
Names used in Synechocystis sp.: ferredoxin-dependent GltS [van den Heuvel 2003]; glutamate synthase [Vanoni 2008]; gltB [Hirasawa 2017]
Protein in Oryza sativa: rice [Suzuki 1983, Suzuki 1982]; studied in [Redinbaugh 1993, Reggiani 2000]; L. cv. Sasanishiki [Hayakawa 2003]; cultivar Nipponbare [Chen 2016]
Names used in Oryza sativa: Fd-GOGAT [Hayakawa 2003]; Fd-GOGAT1 [Chen 2016]; ferredoxin-dependent glutamate synthase1 [Chen 2016]; lc7 [Chen 2016]
Protein in Spinacia oleracea: studied in [Vanoni 1999, Hirasawa 1989, Hirasawa 1986, Hirasawa 1996]; spinach [Hirasawa 1984, Tamura 1980a, Tamura 1980b]; FdGOGAT (Q43155) [Shimojima 2005]
Names used in Spinacia oleracea: FdGOGAT [Shimojima 2005]; ferredoxin-dependent glutamate synthase [Shimojima 2005]
Protein in Chlamydomonas reinhardtii: studied in [Gotor 1990, Fischer 1988, Galvan 1984, Cullimore 1981]
Protein in Arabidopsis thaliana: GLU1 (Q9ZNZ7) (enzyme Glu1) [Ishizaki 2009]; GLU2 (Q9T0P4), GLU1 (Q9ZNZ7) (GLU2 (Q9T0P4): isoenzyme GLU2; GLU1 (Q9ZNZ7): isoenzyme GLU1) [Potel 2009]; GLU1 (Q9ZNZ7) [Jamai 2009, Kissen 2010, Takabayashi 2016]; GLU1 (Q9ZNZ7) (isoform Glu1) [Cui 2020]
Names used in Arabidopsis thaliana: Fd-GOGAT [Ishizaki 2009, Takabayashi 2016]; ferredoxin-dependent glutamate synthase [Ishizaki 2009, Kissen 2010, Takabayashi 2016]; ferredoxin-dependent glutamine 2-oxoglutarate aminotransferase [Ishizaki 2009]; ferredoxin-glutamate synthase [Potel 2009]; ferredoxin-dependent glutamate synthase1 [Jamai 2009]; Fd-dependent glutamate synthase [Kissen 2010]; Fd-GOGAT1 [Kissen 2010]; Glu1 [Kissen 2010, Takabayashi 2016, Cui 2020]; At5g04140 [Cui 2020]

References:
[Suzuki 1983] Suzuki, A.; Jacquot, J.P.; Gadal, P. Glutamate synthase in rice roots. Studies on the electron donor specificity (1983), Phytochemistry, 22, 1543-1546.
[Ravasio 2002] Ravasio, S.; Dossena, L.; Martin-Figueroa, E.; Florencio, F.J.; Mattevi, A.; Morandi, P.; Curti, B.; Vanoni, M.A. Properties of the recombinant ferredoxin-dependent glutamate synthase of Synechocystis PCC6803. Comparison with the Azospirillum brasilense NADPH-dependent enzyme and its isolated alpha subunit (2002), Biochemistry, 41, 8120-8133.
[Vanoni 1999] Vanoni, M.A.; Curti, B. Glutamate synthase: A complex iron-sulfur flavoprotein (1999), Cell. Mol. Life Sci., 55, 617-638.
[Gotor 1990] Gotor, C.; Martinez-Rivas, J.M.; Marquez, A.J.; Vega, J.M. Functional properties of purified ferredoxin-glutamate synthase from Chlamydomonas reinhardtii (1990), Phytochemistry, 29, 711-717.
[Hirasawa 1989] Hirasawa, M.; Chang, K.T.; Morrow jr., K.J.; Knaff, D.B. Circular dichroism, binding and immunological studies on the interaction between spinach ferredoxin and glutamate synthase (1989), Biochim. Biophys. Acta, 977, 150-156.
[Fischer 1988] Fischer, P.; Klein, U. Localization of nitrogen-assimilation enzymes in the chloroplast of Chlamydomonas reinhardtii (1988), Plant Physiol., 88, 947-952.
[Hirasawa 1986] Hirasawa, M.; Boyer, J.M.; Gray, K.A.; Davis, D.J.; Knaff, D.B. The interaction of ferredoxin with chloroplast ferredoxin-linked enzymes (1986), Biochim. Biophys. Acta, 851, 23-28.
[Galvan 1984] Galvan, F.; Marquez, A.J.; Vega, J.M. Purification and molecular properties of ferredoxin-glutamate synthase from Chlamydomonas reinhardtii (1984), Planta, 162, 180-187.
[Hirasawa 1984] Hirasawa, M.; Tamura, G. Flavin and iron-sulfur containing ferredoxin-linked glutamate synthase from spinach leaves (1984), J. Biochem., 95, 983-994.
[Suzuki 1982] Suzuki, A.; Gadal, P. Glutamate synthase from rice leaves (1982), Plant Physiol., 69, 848-852.
[Cullimore 1981] Cullimore, J.V.; Sims, A.P. Occurrence of two forms of glutamate synthase in Chlamydomonas reinhardii (1981), Phytochemistry, 20, 597-600.
[Tamura 1980a] Tamura, G.; Oto, M.; Hirasawa, M.; Aketagawa, J. Isolation and partial characterization of homogeneous glutamate synthase from Spinacia oleracea (1980), Plant Sci. Lett., 19, 209-215.
[Tamura 1980b] Tamura, G.; Kanki, M.; Hirasawa, M.; Oto, M. The purification and properties of glutamate synthase from spinach leaves, and its dependence on ferredoxin (1980), Agric. Biol. Chem., 44, 925-927.
[Redinbaugh 1993] Redinbaugh, M.G.; Campbell, W.H. Glutamine synthetase and ferredoxin-dependent glutamate synthase expression in the maize (Zea mays) root primary response to nitrate (evidence for an organ-specific response) (1993), Plant Physiol., 101, 1249-1255.
[Hirasawa 1996] Hirasawa, M.; Hurley, J.K.; Salamon, Z.; Tollin, G.; Knaff, D.B. Oxidation-reduction and transient kinetic studies of spinach ferredoxin-dependent glutamate synthase (1996), Arch. Biochem. Biophys., 330, 209-215.
[Navarro 2000] Navarro, F.; Martin-Figueroa, E.; Candau, P.; Florencio, F.J. Ferredoxin-dependent iron-sulfur flavoprotein glutamate synthase (GlsF) from the Cyanobacterium synechocystis sp. PCC 6803: expression and assembly in Escherichia coli (2000), Arch. Biochem. Biophys., 379, 267-276.
[Reggiani 2000] Reggiani, R.; Nebuloni, M.; Mattana, M.; Brambilla, I. Anaerobic accumulation of amino acids in rice roots: role of the glutamine synthetase/glutamate synthase cycle (2000), Amino Acids, 18, 207-217.
[Shimojima 2005] Shimojima, M.; Hoffmann-Benning, S.; Garavito, R.M.; Benning, C. Ferredoxin-dependent glutamate synthase moonlights in plant sulfolipid biosynthesis by forming a complex with SQD1 (2005), Arch. Biochem. Biophys., 436, 206-214.
[van den Heuvel 2003] van den Heuvel, R.H.; Svergun, D.I.; Petoukhov, M.V.; Coda, A.; Curti, B.; Ravasio, S.; Vanoni, M.A.; Mattevi, A. The active conformation of glutamate synthase and its binding to ferredoxin (2003), J. Mol. Biol., 330, 113-128.
[Hayakawa 2003] Hayakawa, T.; Sakai, T.; Ishiyama, K.; Hirose, N.; Nakajima, H.; Takezawa, M.; Naito, K.; Hino-Nakayama, M.; Akagawa, T.; Goto, S.; Yamaya, T. Organization and structure of ferredoxin-dependent glutamate synthase gene and intracellular localization of the enzyme protein in rice plants (2003), Plant Biotechnol., 20, 43-55.
[Vanoni 2008] Vanoni, M.A.; Curti, B. Structure-function studies of glutamate synthases: a class of self-regulated iron-sulfur flavoenzymes essential for nitrogen assimilation (2008), IUBMB Life, 60, 287-300.
[Ishizaki 2009] Ishizaki, T.; Ohsumi, C.; Totsuka, K.; Igarashi, D. Analysis of glutamate homeostasis by overexpression of Fd-GOGAT gene in Arabidopsis thaliana (2009), Amino Acids, 38, 943-950.
[Potel 2009] Potel, F.; Valadier, M.H.; Ferrario-Mery, S.; Grandjean, O.; Morin, H.; Gaufichon, L.; Boutet-Mercey, S.; Lothier, J.; Rothstein, S.J.; Hirose, N.; Suzuki, A. Assimilation of excess ammonium into amino acids and nitrogen translocation in Arabidopsis thaliana - roles of glutamate synthases and carbamoylphosphate synthetase in leaves (2009), FEBS J., 276, 4061-4076.
[Jamai 2009] Jamai, A.; Salome, P.A.; Schilling, S.H.; Weber, A.P.; McClung, C.R. Arabidopsis photorespiratory serine hydroxymethyltransferase activity requires the mitochondrial accumulation of ferredoxin-dependent glutamate synthase (2009), Plant Cell, 21, 595-606.
[Kissen 2010] Kissen, R.; Winge, P.; Tran, D.H.; Joerstad, T.S.; Stoerseth, T.R.; Christensen, T.; Bones, A.M. Transcriptional profiling of an Fd-GOGAT1/GLU1 mutant in Arabidopsis thaliana reveals a multiple stress response and extensive reprogramming of the transcriptome (2010), BMC Genomics, 11, 190.
[Chen 2016] Chen, H.; Li, C.; Liu, L.; Zhao, J.; Cheng, X.; Jiang, G.; Zhai, W. The Fd-GOGAT1 mutant gene lc7 confers resistance to Xanthomonas oryzae pv. Oryzae in rice (2016), Sci. Rep., 6, 26411 .
[Takabayashi 2016] Takabayashi, A.; Niwata, A.; Tanaka, A. Direct interaction with ACR11 is necessary for post-transcriptional control of GLU1-encoded ferredoxin-dependent glutamate synthase in leaves (2016), Sci. Rep., 6, 29668 .
[Cui 2020] Cui, M.; Gu, M.; Lu, Y.; Zhang, Y.; Chen, C.; Ling, H.Q.; Wu, H. Glutamate synthase 1 is involved in iron-deficiency response and long-distance transportation in Arabidopsis (2020), J. Integr. Plant Biol., 62, 1925-1941 .
[Hirasawa 2017] Hirasawa, M.; Solis, J.; Vaidyanathan, N.; Srivastava, A.P.; Wynn, R.M.; Sutton, R.B.; Knaff, D.B. Identification of the ferredoxin interaction sites on ferredoxin-dependent glutamate synthase from Synechocystis sp. PCC 6803 (2017), Photosynth. Res., 134, 317-328 .